Curated chemical-gene interactions, Comparative Toxicogenomics Database
Organism: Bos taurus

Effects on cell and tissue processes:
- [Cadaverine binds to TEMPO] inhibits the reaction [[MPO protein results in increased reactive nitrogen species metabolic process] which results in increased abundance of the compound], in Aorta, Endothelial Cells, Cells, Cultured (PMID 34085520)
- [ethylenediamine binds to TEMPO] inhibits the reaction [[MPO protein results in increased reactive nitrogen species metabolic process] which results in increased abundance of the compound], in Aorta, Endothelial Cells, Cells, Cultured (PMID 34085520)
- [MPO protein results in increased reactive nitrogen species metabolic process] which results in increased abundance of the compound, in Aorta, Endothelial Cells, Cells, Cultured (PMID 34085520)
- [Putrescine binds to TEMPO] inhibits the reaction [[MPO protein results in increased reactive nitrogen species metabolic process] which results in increased abundance of the compound], in Aorta, Endothelial Cells, Cells, Cultured (PMID 34085520)
- [Spermine binds to TEMPO] inhibits the reaction [[MPO protein results in increased reactive nitrogen species metabolic process] which results in increased abundance of the compound], in Aorta, Endothelial Cells, Cells, Cultured (PMID 34085520)
- tempo carboxylic acid inhibits the reaction [[MPO protein results in increased reactive nitrogen species metabolic process] which results in increased abundance of the compound], in Aorta, Endothelial Cells, Cells, Cultured (PMID 34085520)
- TEMPOL-H inhibits the reaction [[MPO protein results in increased reactive nitrogen species metabolic process] which results in increased abundance of the compound], in Aorta, Endothelial Cells, Cells, Cultured (PMID 34085520)
- [trimethylenediamine binds to TEMPO] inhibits the reaction [[MPO protein results in increased reactive nitrogen species metabolic process] which results in increased abundance of the compound], in Aorta, Endothelial Cells, Cells, Cultured (PMID 34085520)

Compound: 3-nitrotyrosine (MeSH C002744)
